3-oxo-delta4,6-7-deoxy-chenodeoxycholoyl-CoA (cpd34820) in ModelSEED biochemistry

formula C45H64N7O18P3S, charge -4, mass 1116.018; SMILES C[C@H](CCC(=O)SCCNC(=O)CCNC(=O)[C@H](O)C(C)(C)COP(=O)([O-])OP(=O)([O-])OC[C@H]1O[C@@H](n2cnc3c(N)ncnc32)[C@H](O)[C@@H]1OP(=O)([O-])[O-])[C@H]1CC[C@H]2[C@@H]3C=CC4=CC(=O)CC[C@]4(C)[C@H]3CC[C@]12C; InChIKey IQGCDPWHEHJEGO-ABDXREKHSA-J

Synonyms: 3-oxochol-4,6-dien-24-oyl-CoA

MetaCyc CPD-18821; ChEBI 140634

Formed in:
- NAD + 3-oxochol-4-en-24-oyl-CoA <=> NADH + H+ + 3-oxo-delta4,6-7-deoxy-chenodeoxycholoyl-CoA (rxn40619, EC 1.3.1.114)
- 7alpha-hydroxy-3-oxochol-4-en-24-oyl-CoA => H2O + 3-oxo-delta4,6-7-deoxy-chenodeoxycholoyl-CoA (rxn43831)
- 7beta-hydroxy-3-oxochol-4-en-24-oyl-CoA => H2O + 3-oxo-delta4,6-7-deoxy-chenodeoxycholoyl-CoA (rxn47792, EC 4.2.1.M3)
- NAD + 3-oxochol-4-en-24-oyl-CoA <=> NADH + H+ + 3-oxo-delta4,6-7-deoxy-chenodeoxycholoyl-CoA (rxn54136)